MNXR149492: R06315

Reaction: Aphidicol-15-ene (MNXM1107690) = 9alpha-copalyl diphosphate (MNXM719)
Not balanced or not checked.
Compounds:
- Aphidicol-15-ene (MNXM1107690; chebi:29517), C20H32, charge 0, SMILES CC1=CC[C@]23C[C@H]1C[C@@H]2CC[C@H]1C(C)(C)CCC[C@@]13C
- 9alpha-copalyl diphosphate (MNXM719; chebi:58622), C20H33O7P2, charge -3, SMILES C=C1CC[C@H]2C(C)(C)CCC[C@]2(C)[C@@H]1CC/C(C)=C/COP(=O)([O-])OP(=O)([O-])[O-]

The same reaction in each source database:
- KEGG R06315: 9alpha-Copalyl diphosphate <=> Aphidicol-15-ene
- ModelSEED rxn04188 (R06315): syn-Copalyl diphosphate = Aphidicol-15-ene
